PEX11A (Homo sapiens): relations recorded in Comparative Toxicogenomics Database
Gene-to-gene relations here were derived automatically, often by joining two papers through a shared chemical. They need not mean that one gene acts on the other.

PEX11A has its expression controlled by EGF [PMID 24758408]; INS [PMID 28628672].
PEX11A is affected by 17beta-estradiol [PMID 24758408]; 2,3,7,8-tetrachlorodibenzodioxine [PMID 21215274, 21296121, 33387578]; 3-isobutyl-1-methyl-7H-xanthine [PMID 28628672]; N(alpha)-methyl-L-tryptophan [PMID 31054353]; Phosphorus [PMID 17715259]; Resveratrol [PMID 23557933]; Rosiglitazone [PMID 21515302, 25572481]; S-(1,2-dichlorovinyl)-L-cysteine [PMID 35811015]; aflatoxin B1 [PMID 22100608, 27153756]; atrazine [PMID 22378314]; bisphenol A [PMID 22576693, 25181051, 28628672, 32145629, 34947998, 35192832]; copper(II) sulfate [PMID 19549813]; cyclosporin A [PMID 19770486, 20106945, 25562108]; dexamethasone [PMID 28628672]; dicrotophos [PMID 28302478]; fenofibrate [PMID 25572481, 27665778, 32741897]; indometacin [PMID 28628672]; iron dichloride [PMID 35984750]; isotretinoin [PMID 20436886]; leflunomide [PMID 28988120]; lipopolysaccharide [PMID 35811015]; methylmercury chloride [PMID 28001369]; nickel atom [PMID 24768652, 25583101]; paracetamol [PMID 29067470]; paricalcitol [PMID 17715259].
PEX11A is affected by perfluorohexanesulfonic acid [PMID 23567314]; perfluorooctane-1-sulfonic acid [PMID 36864359]; perfluorooctanoic acid [PMID 16221955, 18467677, 19162173, 19429403, 20936131, 23567314 and 2 more]; sodium arsenite [PMID 25879800]; sunitinib [PMID 31533062]; temozolomide [PMID 31758290]; trichostatin A [PMID 24935251]; valproic acid [PMID 23179753, 24935251, 29427782, 32979392].